Pathway figure: Modification pathway of proteins for isoprenylation/methylation and effects of inhibitors of each enzymatic step
Paper: Fighting cancer by disrupting C-terminal methylation of signaling proteins. Steven Clarke, et al. J Clin Invest. 2004 Feb 15;113(4):513-515. PMC338270, F1
Possible Homo sapiens genes, matched automatically to the figure's text: RCE1, RHOA, ICMT

Caption: Modification pathway of proteins for isoprenylation/methylation and effects of inhibitors of each enzymatic step. Proteins ending with the CAAX motif undergo farnesylation in the cytosol. Subsequent removal of three C-terminal amino acids and C-terminal methylation are catalyzed by the endoplasmic reticulum–bound enzymes Rce1 and Icmt, respectively. Inhibition of Icmt leads to rapid turnover of RhoA, increase of p21Cip1, and cell cycle block. R115777, SCH66336, and BMS214662 are farnesyltransferase (Ftase) inhibitors, while farnesylcysteine and AdoHcy inhibit Icmt.
